NDUFB6 (Homo sapiens): relations recorded in Comparative Toxicogenomics Database
This database curates links between chemicals and genes. Its gene-to-gene pairs are inferred by rule, often only because both genes are linked to the same chemical, so the cited papers may not show a direct effect.

NDUFB6 has its expression controlled by IFNB1 [PMID 16826196]; PON1 [PMID 21673326].
NDUFB6 is affected by (+)-catechin [PMID 24763279]; 17alpha-ethynylestradiol [PMID 18936297]; 17beta-estradiol [PMID 23019147]; 2-amino-2-deoxy-D-galactopyranose [PMID 19523936]; 4,4'-sulfonyldiphenol [PMID 34186270]; 4-hydroxyphenyl retinamide [PMID 16570282]; Bisphenol B [PMID 34186270]; Lactic Acid [PMID 30851411]; N-acetyl-L-cysteine [PMID 19523936]; aflatoxin B1 [PMID 27153756]; all-trans-retinoic acid [PMID 16826196, 33167477]; benzo[a]pyrene [PMID 27901495]; bisphenol A [PMID 21786754, 29027980, 29275510, 30903817, 34947998, 35598803]; bisphenol F [PMID 34186270]; cisplatin [PMID 25450742]; coenzyme Q10 [PMID 19523936]; cyclosporin A [PMID 25562108]; dicrotophos [PMID 28302478]; doxorubicin [PMID 29803840]; isobutanol [PMID 29432896]; lipopolysaccharide [PMID 31059760]; nickel atom [PMID 14575637]; niclosamide [PMID 22576131]; paracetamol [PMID 25704631, 31059760]; perfluorononanoic acid [PMID 25812627].
NDUFB6 is affected by perfluorooctane-1-sulfonic acid [PMID 25812627]; rotenone [PMID 18191903]; sodium arsenite [PMID 28595984, 29361514, 34032870]; sunitinib [PMID 31533062]; thapsigargin [PMID 22378314]; trichostatin A [PMID 14575637, 24935251]; tris(2-butoxyethyl) phosphate [PMID 29024780]; tunicamycin [PMID 22378314]; valproic acid [PMID 25979313]; zidovudine [PMID 16894629].